ccn2a (ZFIN:ZDB-GENE-030131-102)
GO-CAM causal activity model. Organism: Danio rerio.

Annotated activities:
- ccn2a acts causally upstream of or within regeneration [PMID 27811277]
- ccn2a acts causally upstream of or within chordate embryonic development [PMID 16950203]
- ccn2a acts causally upstream of or within endoderm development [PMID 25313964]
- ccn2a acts causally upstream of or within notochord development [PMID 16950203]